isovaleric acid
Mus musculus, Comparative Toxicogenomics Database, MeSH C008216

Interactions in context:
- LEPR affects the abundance of isovaleric acid (PMID 20567778)

Effects on cell and tissue processes:
- [Arsenic affects fatty acid metabolic process] which results in decreased abundance of isovaleric acid, in Feces (PMID 39317010)
- [Heroin affects fatty acid metabolic process] which results in decreased abundance of isovaleric acid, in Liver (PMID 36502556)
- [Chlorpyrifos affects short-chain fatty acid metabolic process] which results in increased abundance of isovaleric acid, in Brain (PMID 31622728)
- [[Hypoxanthine co-treated with potassium oxonate] results in increased short-chain fatty acid metabolic process] which results in decreased abundance of isovaleric acid, in Feces (PMID 39222901)
- [Radon affects short-chain fatty acid metabolic process] which results in decreased abundance of isovaleric acid, in Stomach (PMID 36738820)
- salinomycin inhibits the reaction [[[Hypoxanthine co-treated with potassium oxonate] results in increased short-chain fatty acid metabolic process] which results in decreased abundance of isovaleric acid], in Feces (PMID 39222901)
